Relations of Homo sapiens MYLK2 in Comparative Toxicogenomics Database, through Pathway Commons
Gene-to-gene relations here were derived automatically, often by joining two papers through a shared chemical. They need not mean that one gene acts on the other.

MYLK2 has its expression controlled by TGFB1 [PMID 30165855].
MYLK2 is affected by 17beta-estradiol [PMID 30165855]; CGP 52608 [PMID 28238834]; Resveratrol [PMID 23557933]; S-(1,2-dichlorovinyl)-L-cysteine [PMID 35811015]; amiodarone [PMID 19774075]; aristolochic acid A [PMID 33212167]; atrazine [PMID 22378314]; bisphenol A [PMID 31601247]; lipopolysaccharide [PMID 35811015]; sodium arsenite [PMID 34032870].
MYLK2 is in a complex with RORA.